Possible Homo sapiens genes, matched automatically to the figure's text: LRP6, LRP5, APC, BCL9

Caption: The Wnt/β-catenin signaling pathway. A) In the absence of Wnt ligands such as Wnt1, Wnt3a, and Wnt8 (“off” state), β-catenin is degraded by the APC/Axin/GSK-3ß complex. B) Binding of Wnt ligands to the Frizzled transmembrane receptors and their LRP co-receptors (“on” state) leads to the inactivation of GSK-3ß and accumulation of β-catenin in the cytoplasm. Then, the elevated cytosolic β-catenin can translocate to the nucleus, where it interacts with the Tcf/LEF transcription factors, leading to transcriptional activation of Wnt-responsive genes. Many Wnt-responsive genes have crucial roles in cell proliferation, migration, and invasion. Two fungal derivatives (PKF 115–854 and CGP049090), small-molecule antagonists of the Tcf/β-catenin complex, disrupt the critical protein-protein interaction between β-catenin and Tcf as indicated in this figure. Effects of PKF 115–854 and/or CGP049090 on endometriosis are summarized in Table . APC: adenomatous polyposis coli, GSK-3ß: glycogen synthase kinase 3β, LRP: lipoprotein receptor-related protein, TCF/LEF: T-cell factor/lymphocyte enhancer factor, CK1: casein kinase, DVL: disheveled.
Paper: Targeting the Wnt/β-catenin pathway in endometriosis: a potentially effective approach for treatment and prevention. Sachiko Matsuzaki, et al. Mol Cell Ther. 2014;2:36. PMC4451963, Figure 1
Pathway figure: Wnt/Beta-catenin signaling pathway
